Possible Homo sapiens genes, matched automatically to the figure's text: BCL2, LRRC8A, APAF1, CDKN1A, TP53

Caption: Role of LRRC8A in cell signaling to apoptosis/cell cycle arrest via the intrinsic, volume sensory, and extrinsic apoptotic pathway. Induction of apoptosis and cell cycle arrest via the intrinsic cell death pathway is generally elicited by cellular stress as DNA damage (adducts and cross-links). Induction of apoptosis by Cisplatin involves activation of the kinases ATM/ATR (not shown) and activation/increased protein expression of LRRC8A. The dashed line between DNA damage and LRRC8A activation indicates that the precise signaling event is unknown. Activation of LRRC8A causes cell shrinkage (apoptotic volume decrease), which directly signals to the transcription factor p53. Increased stability and activation of p53 increase the gene expression of both p21 and Bax. Increased expression of p21 leads to G1/S and G2/M cell cycle-arrest through blockage of cyclin-dependent kinase 1 and 2 (CDK-1 and -2), and increased expression of Bax leads to increased mitochondrial outer-membrane permeabilization, cytochrome c release, activation of Caspase-9, and thus activation of executer caspases (e.g., Caspase-3 and -7).
Paper: Downregulation of LRRC8A protects human ovarian and alveolar carcinoma cells against Cisplatin-induced expression of p53, MDM2, p21Waf1/Cip1, and Caspase-9/-3 activation. Belinda Halling Sørensen, et al. Am J Physiol Cell Physiol. 2016 Jun 1;310(11):C857-C873. PMC4935196, F12
Pathway figure: Role of LRRC8A in cell signaling to apoptosis/cell cycle arrest via the intrinsic, volume sensory, and extrinsic apoptotic pathway
